Glycation-Associated Diabetic Nephropathy and the Role of Long Noncoding RNAs
Glycation-Associated Diabetic Nephropathy and the Role of Long Noncoding RNAs. Ankita Durge, et al. Biomedicines. 2022 Oct;10(10):2623. PMC9599575, F3

AGEs cellular signaling pathway through its receptors. AGE-RAGE interaction promotes NADPH oxidase and ROS production as well as regulates many downstream signaling pathways. AGER complex helps in the detoxification and degradation of AGEs. Abbreviations: IGF-1, Insulin-like growth factor-1; PDGF, platelet-derived growth factor; ISRE, interferon-stimulated response element; ROS, reactive oxygen species; SIRT1, silent mating type information regulator 2 homolog 1.

Automatic matches of the figure's words to Homo sapiens gene names (unchecked): SIRT1, EGF, IL1B, IGF1, INS, HOTAIR, MEG3, SNHG12
Automatic matches of the figure's words to Mus musculus gene names (unchecked): Sirt1, Egf, Igf1, Hotair, Meg3, Snhg12
